MNXR99296: Beta oxidation of long chain fatty acid

Reaction: NADH + acetyl-CoA + tetradecanoyl-CoA + H(+) + H2O2 = hexadecanoyl-CoA + CoA + O2 + NAD(+) + H2O
Mass and charge balanced.
Compounds:
- NADH (MNXM10; chebi:57945), C21H27N7O14P2, charge -2, SMILES NC(=O)C1=CN([C@@H]2O[C@H](COP(=O)([O-])OP(=O)([O-])OC[C@H]3O[C@@H](N4C=NC5=C4N=CN=C5N)[C@H](O)[C@@H]3O)[C@@H](O)[C@H]2O)C=CC1
- acetyl-CoA (MNXM1104266; chebi:57288), C23H34N7O17P3S, charge -4, SMILES CC(=O)SCCNC(=O)CCNC(=O)[C@H](O)C(C)(C)COP(=O)([O-])OP(=O)([O-])OC[C@H]1O[C@@H](N2C=NC3=C2N=CN=C3N)[C@H](O)[C@@H]1OP(=O)([O-])[O-]
- tetradecanoyl-CoA (MNXM1104283; chebi:57385), C35H58N7O17P3S, charge -4, SMILES CCCCCCCCCCCCCC(=O)SCCNC(=O)CCNC(=O)[C@H](O)C(C)(C)COP(=O)([O-])OP(=O)([O-])OC[C@H]1O[C@@H](N2C=NC3=C2N=CN=C3N)[C@H](O)[C@@H]1OP(=O)([O-])[O-]
- H(+) (MNXM1; mnx:PROTON), H, charge 1, SMILES [H+]
- H2O2 (MNXM732620; chebi:16240), H2O2, charge 0, SMILES [H]OO[H]
- hexadecanoyl-CoA (MNXM1106160; chebi:57379), C37H62N7O17P3S, charge -4, SMILES CCCCCCCCCCCCCCCC(=O)SCCNC(=O)CCNC(=O)[C@H](O)C(C)(C)COP(=O)([O-])OP(=O)([O-])OC[C@H]1O[C@@H](N2C=NC3=C2N=CN=C3N)[C@H](O)[C@@H]1OP(=O)([O-])[O-]
- CoA (MNXM727276; chebi:57287), C21H32N7O16P3S, charge -4, SMILES CC(C)(COP(=O)([O-])OP(=O)([O-])OC[C@H]1O[C@@H](N2C=NC3=C2N=CN=C3N)[C@H](O)[C@@H]1OP(=O)([O-])[O-])[C@@H](O)C(=O)NCCC(=O)NCCS
- O2 (MNXM735438; chebi:15379), O2, charge 0, SMILES O=O
- NAD(+) (MNXM8; chebi:57540), C21H26N7O14P2, charge -1, SMILES NC(=O)C1=CC=C[N+]([C@@H]2O[C@H](COP(=O)([O-])OP(=O)([O-])OC[C@H]3O[C@@H](N4C=NC5=C4N=CN=C5N)[C@H](O)[C@@H]3O)[C@@H](O)[C@H]2O)=C1
- H2O (WATER; mnx:WATER), H2O, charge 0, SMILES [H]O[H]

The same reaction in each source database:
- BiGG FAOXC160140x (Beta oxidation of long chain fatty acid): Acetyl-CoA + Hydrogen peroxide + H+ + Nicotinamide adenine dinucleotide - reduced + Tetradecanoyl-CoA (n-C14:0CoA) = Coenzyme A + H2O H2O + Nicotinamide adenine dinucleotide + O2 O2 + Palmitoyl-CoA (n-C16:0CoA)
- VMH FAOXC16C14x: Nicotinamide adenine dinucleotide + Coenzyme A + Palmitoyl-CoA (n-C16:0CoA) + O2 + Water => h + Nicotinamide adenine dinucleotide - reduced + Acetyl-CoA + Tetradecanoyl-CoA (n-C14:0CoA) + Hydrogen peroxide
